MNXR111324: malonyl-CoA:isoflavone-7-O-beta-D-glucoside 6''-O-malonyltransferase

Reaction: malonyl-CoA (MNXM1106093) + H(+) (MNXM1) + ononin (MNXM733814) = formononetin 7-O-glucoside-6''-O-malonate (MNXM1371848) + CoA (MNXM727276)
Mass and charge balanced.
Compounds:
- malonyl-CoA (MNXM1106093; chebi:57384), C24H33N7O19P3S, charge -5, SMILES CC(C)(COP(=O)([O-])OP(=O)([O-])OC[C@H]1O[C@@H](N2C=NC3=C2N=CN=C3N)[C@H](O)[C@@H]1OP(=O)([O-])[O-])[C@@H](O)C(=O)NCCC(=O)NCCSC(=O)CC(=O)[O-]
- H(+) (MNXM1; mnx:PROTON), H, charge 1, SMILES [H+]
- ononin (MNXM733814; chebi:7775), C22H22O9, charge 0, SMILES COC1=CC=C(C2=COC3=CC(O[C@@H]4O[C@H](CO)[C@@H](O)[C@H](O)[C@H]4O)=CC=C3C2=O)C=C1
- formononetin 7-O-glucoside-6''-O-malonate (MNXM1371848; chebi:80389), C25H24O12, charge 0, SMILES COC1=CC=C(C2=COC3=CC(O[C@@H]4O[C@H](COC(=O)CC(=O)O)[C@@H](O)[C@H](O)[C@H]4O)=CC=C3C2=O)C=C1
- CoA (MNXM727276; chebi:57287), C21H32N7O16P3S, charge -4, SMILES CC(C)(COP(=O)([O-])OP(=O)([O-])OC[C@H]1O[C@@H](N2C=NC3=C2N=CN=C3N)[C@H](O)[C@@H]1OP(=O)([O-])[O-])[C@@H](O)C(=O)NCCC(=O)NCCS
EC numbers: 2.3.1.115 (isoflavone-7-O-beta-glucoside 6''-O-malonyltransferase)

The same reaction in each source database:
- KEGG R07731 (malonyl-CoA:isoflavone-7-O-beta-D-glucoside 6''-O-malonyltransferase): Ononin + Malonyl-CoA <=> Formononetin 7-O-(6-O-malonyl-beta-D-glucoside) + CoA
- MetaCyc RXN-4762: malonyl-CoA + ononin => formononetin-7-O-glucoside-6''-malonate + coenzyme A
- ModelSEED rxn07545 (malonyl-CoA:isoflavone-7-O-beta-D-glucoside 6''-O-malonyltransferase; R07731; malonyl-CoA:isoflavone-7-O-beta-D-glucoside 6"-O-malonyltransferase): Malonyl-CoA + Ononin = CoA + Formononetin 7-O-glucoside-6''-O-malonate
- ModelSEED rxn48392: Malonyl-CoA + Ononin = CoA + formononetin-7-O-glucoside-6''-malonate
